Pathway figure: Molecular activity of BTK- and BCL2- inhibitors in CLL
Paper: Current Therapeutic Sequencing in Chronic Lymphocytic Leukemia. Samir Mouhssine, et al. Hematol Rep. 2024 Jun;16(2). PMC11130833, F1
Text mining of the figure suggests these Homo sapiens genes: BCR, LYN, SYK, PLCG2, BTK, BLNK, MTOR, BAX, BCL2

Caption: Molecular activity of BTK- and BCL2- inhibitors in CLL. The interaction between the B cell receptor (BCR) and its antigen stimulates BTK activity through the SYK protein kinase and the BLNK adapter protein, resulting in the transcriptional activation of genes linked with B cell proliferation and survival. In CLL, the BCR signaling pathway is frequently hyperactivated. Consistently, BTK inhibitors impair this signaling cascade by binding covalently or non-covalently to BTK. On the other hand, the physiological role of the anti-apoptotic protein BCL2 is to sequester BAX, hampering its dimerization with BAK, resulting in heightened cell survival through the impairment of apoptosome formation. Cellular damage causes the inhibition of BCL2 through the BH3-only proteins, stimulating the formation of the BAX-BAK dimer, which promotes cellular death. In the context of CLL, BCL2 is frequently found to be overexpressed, and, for this reason, the BH3 mimetic venetoclax is used to hamper BCL2 activity, resulting in the induction of apoptosis. Abbreviations: SYK, spleen tyrosine kinase; BLNK, B-cell linker; BTK, Bruton tyrosine kinase; PIP3, phosphatidylinositol 3,4,5-trisphosphate; PI3Kδ, phosphoinositide 3-kinase delta; PIP2, phosphatidylinositol 4,5-bisphosphate; PLCγ2, phospholipase C gamma 2; IP3, inositol trisphosphate, DAG, diglyceride; PKCβ, protein kinase C beta; CaM, calmodulin; mTOR, mammalian target of rapamycin; NF-κB, nuclear factor kappa-light-chain-enhancer of activated B cells; ERK, extracellular signal-regulated kinases; NFAT, nuclear factor of activated T-cells; BCL2, B cell lymphoma 2; BH3, BCL2 homology 3; BAX, BCL2-associated X protein; BAK, BCL2 homologous antagonist/killer. Created with BioRender.com (accessed on: 29 October 2023)
